# DUOX1 (dual oxidase 1)

Organism: Homo sapiens
Source: PhosphoSitePlus regulatory sites

Modified sites with a known effect (2):
- S955 phosphorylation: KDLCRRAsYISQDMI | function: enzymatic activity, induced | PMID 19144650
- S1217 phosphorylation: SHHFRRRsFRGFWLT | domain Ferric_reduct | function: enzymatic activity, inhibited | PMID 19144650

Protein type: EC 1.6.3.1; Membrane protein, integral; Membrane protein, multi-pass; Oxidoreductase
UniProt: Q9NRD9
